Pathway figure: Synthesis and function of NAD+ in the cytoplasm and nucleus
Paper: Metabolic Intermediates in Tumorigenesis and Progression. Yuchen He, et al. Int J Biol Sci. 2019;15(6):1187-1199. PMC6567815, F2
Text mining of the figure suggests these Homo sapiens genes: QPRT, NADSYN1, NAMPT

Caption: Synthesis and function of NAD+ in the cytoplasm and nucleus. In the de novo synthesis pathways, NAD+ is synthesized from dietary L-tryptophan (Trp). Trp is converted to quinolinic acid through several reactions. Quinolinic acid is then transformed into NAMN and NAAD; these reactions are catalysed by QPRT and NMNAT, respectively. In the salvage pathway, nicotinamide riboside (NR) or nicotinamide (NAM) is used to produce NAMN and NMN, which are then converted to NAD+. Cellular NAD+ levels are an energy level sensor, and low levels of NAD+ subsequently induce cell death. NAD+ functions as a cofactor of SIRT and PARP. As the cofactor of SIRT, NAD+ participates in protein deacetylation to regulate the gene expression and production of second messengers. As the cofactor of PARP, NAD+ participates in the transfer of ADP-ribose subunits from NAD+ to target proteins to regulate processes such as DNA repair, gene expression, cell survival and cell cycle progression, chromatin remodelling, genomic stability and RNA expression.
